Hepoxilin B3 (cpd10507) in ModelSEED biochemistry

formula C20H31O4, charge -1, mass 335.0; SMILES CCCCC/C=C\C[C@@H]1O[C@@H]1C(O)/C=C\C/C=C\CCCC(=O)[O-]; InChIKey DWNBPRRXEVJMPO-YZTVQBIISA-M

Synonyms: (5Z,8Z,14Z)-(11R,12S)-11,12-Epoxy-10-hydroxyeicosa-5,8,14-trienoic acid; (5Z,8Z,14Z)-(11R,12S)-11,12-Epoxy-10-hydroxyicosa-5,8,14-trienoic acid

KEGG C14810

Formed in:
- 12(S)-HPETE <=> Hepoxilin B3 (rxn04846, EC 5.4.4.-)
Consumed in:
- H2O + Hepoxilin B3 <=> Trioxilin B3 (rxn04843, EC 3.3.2.-)